Complex: AR-RUNX2 complex
Species: Homo sapiens
Database: CORUM
Functions: nucleus; response to testosterone; positive regulation of DNA-templated transcription; cellular response to steroid hormone stimulus
Drugs: Using CAT gene expression experiments in CV-1 cells and T47D cells, it was shown that (the non-FDA approved drug) dihydrotestosterone (DHT) increases the activity of the AR-RUNX2 complex (PMID: 10521447).
Cell line: CV-1 cells
Purification: electrophoretic mobility supershift assay; electrophoretic mobility shift assay
Reference: PMID 10521447

Subunits (2):
- AR (androgen receptor): Androgen receptor
- RUNX2 (RUNX family transcription factor 2): Runt-related transcription factor 2
